Category: Muscle Weakness
Organism: Homo sapiens
Source: DisGeNet, disease

Members (9):
- AMPD1, CAMKMT, CSF2, CSF3, DMD, GYG1, MYOT, PMP22, TTN